Organism: Salmonella newport (strain SL254)

Member: N-acetylmuramic acid 6-phosphate etherase, gene murQ (SNSL254_A2774), UniProt B4T1E8, EC 4.2.1.126
  N-acetyl-D-muramate 6-phosphate + H2O = N-acetyl-D-glucosamine 6-phosphate + (R)-lactate [RHEA:26410]
  Evidence for the pathway: by sequence model

Pathway: N-acetylmuramate degradation (amino-sugar metabolism) in Salmonella newport (strain SL254).
